A biosynthetic gene cluster
Organism: Streptomyces sp. SD85 (NCBI taxon 1849710)
Biosynthetic class: PKS
Locus: KX230849.1, positions 1-94427
Annotation: completeness unknown, quality questionable.

Genes, in cluster order
ANH11396.1 (456 aa, - strand): SceA. predicted role: transport
ANH11397.1 (384 aa, - strand): SceB
ANH11398.1 (73 aa, - strand): SceC. predicted role: other
ANH11399.1 (406 aa, - strand): SceD. predicted role: biosynthetic, additional; domains p450
ANH11400.1 (404 aa, - strand): SceE. predicted role: biosynthetic, additional; domains p450
ANH11401.1 (298 aa, + strand): SceF. predicted role: biosynthetic, additional; domains PF00561, Abhydrolase_6
ANH11402.1 (314 aa, + strand): SceG. predicted role: biosynthetic, additional; domain order PKS_AT
ANH11403.1 (87 aa, + strand): SceH. predicted role: biosynthetic, additional; domain order PP-binding
ANH11404.1 (508 aa, + strand): SceI. predicted role: biosynthetic, additional; amp-binding domain accepting 3S-methylaspartic acid (Structure-based inference; Homology); domain order AMP-binding
ANH11405.1 (512 aa, + strand): SceJ. predicted role: biosynthetic, additional; amp-binding domain accepting 3S-aminobutyric acid (Structure-based inference; Homology); domain order AMP-binding
ANH11406.1 (413 aa, + strand): MacK. predicted role: biosynthetic, additional; domains Orn_DAP_Arg_deC, Orn_Arg_deC_N
ANH11407.1 (163 aa, + strand): SceL
ANH11408.1 (432 aa, + strand): SceM
ANH11409.1 (3626 aa, + strand): SceN. predicted role: biosynthetic; domain order PKS_PP - PKS_KS(Modular-KS) - PKS_AT - PKS_DH - PKS_KR - PKS_PP - PKS_KS(Modular-KS) - PKS_AT - PKS_DH - PKS_KR - ACP - PKS_Docking_Cterm
ANH11410.1 (3508 aa, + strand): SceO. predicted role: biosynthetic; domain order PKS_KS(Modular-KS) - PKS_AT - PKS_DH - PKS_KR - PKS_PP - PKS_KS(Modular-KS) - PKS_AT - PKS_DH - PKS_KR - PKS_PP - PKS_Docking_Cterm
ANH11411.1 (926 aa, - strand): SceP. predicted role: regulatory
ANH11412.1 (1824 aa, + strand): SceQ. predicted role: biosynthetic; domain order PKS_Docking_Nterm - PKS_KS(Modular-KS) - PKS_AT - PKS_DH - PKS_KR - PKS_PP - PKS_Docking_Cterm
ANH11413.1 (1582 aa, + strand): SceR. predicted role: biosynthetic; domain order PKS_Docking_Nterm - PKS_KS(Modular-KS) - PKS_AT - PKS_KR - PKS_PP - PKS_Docking_Cterm
ANH11414.1 (5150 aa, + strand): SceS. predicted role: biosynthetic; domain order PKS_Docking_Nterm - PKS_KS(Modular-KS) - PKS_AT - PKS_DH - PKS_KR - ACP - PKS_KS(Modular-KS) - PKS_AT - PKS_DH - PKS_KR - PKS_PP - PKS_KS(Modular-KS) - PKS_AT - PKS_DH - PKS_KR - PKS_PP - PKS_Docking_Cterm
ANH11415.1 (1294 aa, + strand): SceT. predicted role: biosynthetic; domain order PKS_KS(Modular-KS) - PKS_AT - PKS_PP - Thioesterase
ANH11416.1 (81 aa, - strand): SceU
ANH11417.1 (266 aa, + strand): SceV. predicted role: transport
ANH11418.1 (840 aa, + strand): SceW
ANH11419.1 (433 aa, + strand): SceX. predicted role: regulatory
ANH11420.1 (214 aa, + strand): SceY. predicted role: regulatory

References: PMID 29371699

This cluster makes sceliphrolactam (MIBiG BGC0001770).

Compounds
sceliphrolactam: C28H35NO6, 481.2464 Da; SMILES CC1CNC(=O)\C=C(/O)\C=C\C(\C)=C\C=C\C(O)C(O)C(O)C(=O)\C=C/C=C/C(/C)=C/C=C/C=C/1; database ids npatlas:NPA01145